Niacinamide Drug Metabolism Pathway (SMP0145361)

Organism: Homo sapiens
Category: Metabolite Pathway / Metabolic

Compounds and other labels in the diagram:
Niacinamide